Organism: Methanothermobacter thermautotrophicus (strain ATCC 29096 / DSM 1053 / JCM 10044 / NBRC 100330 / Delta H) (Methanobacterium thermoautotrophicum)

Sub-pathway: IMP from hypoxanthine
Step 1 of 1: Hypoxanthine/guanine phosphoribosyltransferase, gene hpt (MTH_1320), UniProt O27375, EC 2.4.2.8
  IMP + diphosphate = hypoxanthine + 5-phospho-alpha-D-ribose 1-diphosphate [RHEA:17973]
  GMP + diphosphate = guanine + 5-phospho-alpha-D-ribose 1-diphosphate [RHEA:25424]
  Location: Cytoplasm
  Evidence for the pathway: by sequence model

Pathway: IMP biosynthesis via salvage pathway (purine metabolism) in Methanothermobacter thermautotrophicus (strain ATCC 29096 / DSM 1053 / JCM 10044 / NBRC 100330 / Delta H) (Methanobacterium thermoautotrophicum).
